cumene hydroperoxide
Rattus, Comparative Toxicogenomics Database, MeSH C007164

Interactions in context:
- GSTT1 protein affects the metabolism of cumene hydroperoxide (PMID 1848757)
